PFKFB4 (6-phosphofructo-2-kinase/fructose-2,6-biphosphatase 4)
Homo sapiens, iPTMnet

Substrates (phosphorylation sites) (1):
- NCOA3 (nuclear receptor coactivator 3): S857 (SIGNOR); PMID 29615789
